anaphase-promoting complex subunit 3
KEGG ortholog K03350
Symbol: APC3, CDC27

Pathways
* Cell cycle (map04110)
* Cell cycle - yeast (map04111)
* Meiosis - yeast (map04113)
* Oocyte meiosis (map04114)
* Ubiquitin mediated proteolysis (map04120)
* Progesterone-mediated oocyte maturation (map04914)
* Human T-cell leukemia virus 1 infection (map05166)

Functional classification
* KEGG Orthology (KO) > Brite Hierarchies > Protein families: metabolism > Protein phosphatases and associated proteins
* KEGG Orthology (KO) > Brite Hierarchies > Protein families: genetic information processing > Ubiquitin system
* KEGG Orthology (KO) > Brite Hierarchies > Protein families: genetic information processing > Chromosome and associated proteins
* Protein phosphatases and associated proteins > Protein serine/threonine phosphatases > Phosphoprotein phosphatases (PPPs) > Protein phosphatase-5 > PP5-interacting proteins
* Ubiquitin system > Ubiquitin ligases (E3) > Multi subunit type E3 > APC/C > Other subunits
* Chromosome and associated proteins > Eukaryotic type > Sister chromatid separation proteins > APC/C complex

Genes in model organisms
* Homo sapiens (human): CDC27
* Mus musculus (house mouse): Cdc27
* Drosophila melanogaster (fruit fly): Cdc27
* Caenorhabditis elegans (nematode): mat-1
* Saccharomyces cerevisiae (budding yeast): CDC27
* Arabidopsis thaliana (thale cress): HBT, CDC27a
* Rattus norvegicus (rat): Cdc27
* Danio rerio (zebrafish): cdc27
* Schizosaccharomyces pombe (fission yeast): nuc2
* Oryza sativa japonica (Japanese rice): 4341553

References
* Chen PL et al. Identification of a human homologue of yeast nuc2 which interacts with the retinoblastoma protein in a specific manner. Cell Growth Differ 6:199-210 (1995) PMID:7756179
